Lpar3
Organism: Mus musculus
Protein name: Lysophosphatidic acid receptor 3

Receptors in cell-cell communication lists:
Adgre5 (Adhesion G protein-coupled receptor E5): listed by CellChatDB v2; ADGRE signalling; cell-cell contact; PMID 31462748
Gnai2 (Guanine nucleotide-binding protein G(i) subunit alpha-2): listed by Baccin 2020; most lists have ligand and receptor the other way round; membrane ligand; curators' verdict: incorrect